MNXR131293: reaction in the MetaNetX namespace

Reaction: L-alanine + 4-nitroaniline = L-Alanyl-p-nitroanilide + H2O
Not balanced or not checked.
EC numbers: 3.3.2.6 (leukotriene-A4 hydrolase); 3.4.11.10 (bacterial leucyl aminopeptidase); 3.4.11.24 (aminopeptidase S)

The same reaction in each source database:
- SABIO-RK 12402: H2O + L-Alanyl-p-nitroanilide = L-Alanine + 4-Nitroaniline
